Candidate Homo sapiens genes, from OCR of the figure and alias matching: CAT, BDNF, ARC, HMGB1

Caption: Schematic diagram summarizes the effects of chronic ethanol consumption on GLT-1, NO pathway, BDNF, and Arc expression in the AcbSh. Chronic ethanol consumption increases synaptic glutamate concentration mainly due to downregulation of GLT-1 (both GLT-1a and GLT-1b isoforms) and cystine/glutamate exchanger transporter (xCT) expression (; ). Chronic ethanol consumption also increases NO system activity, BDNF-Arc expression and PSD-95. NO regulates the incorporation of postsynaptic GluA1 subunit of AMPA receptors probably through CREB-BDNF-Arc pathway and ubiquitination of PSD-95. In addition, chronic ethanol exposure was associated with increases in the inflammatory response through upregulation of inflammatory mediators such as high mobility group box 1 (HMGB1), a receptor for advanced glycation end products (RAGE) and TNF-α ().
Paper: Effects of chronic ethanol exposure on the expression of GLT-1 and neuroplasticity-related proteins in the nucleus accumbens of alcohol-preferring rats. Hasan Alhaddad, et al. Brain Res Bull. ;165:272-280. PMC7718081, F8
Pathway figure: Chronic ethanol exposure on the expression of GLT-1 and neuroplasticity-related proteins in the nucleus accumbens of alcohol-preferring rats
